TARDBP
Organism: Homo sapiens
Identifier: Q13148
Protein name: TAR DNA-binding protein 43

Regulation collected from pathway and interaction resources:
- CSNK2A1 (Casein kinase II subunit alpha) acts on TARDBP [PhosphoSite, iPTMnet; PMID 18546284, 18656473, 19111550, 19125255, 19164285, 19235466, 19383787, 19515851, 19522733, 20951205, 21062285, 21678031, 22198567, 22235134, 24105464, 24466128, 24497973, 24595055, 25134727, 25556531, 26091809, 26192745, 26769969, 26887947, 27103069, 27321923, 27445339, 28167528, 28599005, 29109149, 29311743, 29623031, 29987190, 30120199, 30559480, 32348372, 32349792, 34107054, 34880495, 34916658]
- CSNK1A1 (Casein kinase I isoform alpha) acts on TARDBP [HPRD, PhosphoSite, iPTMnet, phosphoELM; PMID 19285963, 32778941, 34339840]
- ABL1 (Tyrosine-protein kinase ABL1) activates TARDBP [SIGNOR; PMID 36552734]
- CDC7 (Cell division cycle 7-related protein kinase) activates TARDBP [REACH, SIGNOR, Sparser; PMID 23424178]
- CSNK1D (Casein kinase I isoform delta) acts on TARDBP [PhosphoSite; PMID 23922830]
- IKBKB (Inhibitor of nuclear factor kappa-B kinase subunit beta) inhibits TARDBP [SIGNOR; PMID 38197897]
- TNKS (Poly [ADP-ribose] polymerase tankyrase-1) activates TARDBP [SIGNOR; PMID 32409565]
- TNKS2 (Poly [ADP-ribose] polymerase tankyrase-2) activates TARDBP [SIGNOR; PMID 32409565]
- UBQLN2 (Ubiquilin-2) inhibits TARDBP [SIGNOR; PMID 23541532]
- Signalling regulators without a cited paper, each acts on TARDBP: CSNK1E, MAP2K1 [PhosphoSite]
- STAT6 (Signal transducer and activator of transcription 6) regulates transcription of TARDBP [PAZAR; PMID 21828071]
- hsa-miR-27a targets the mRNA of TARDBP [miRTarBase; PMID 31452277]
- Phosphorylation at Ser2 by CSNK1A1 [PhosphoSite]
- Phosphorylation at Tyr4 by CSNK1A1 [PhosphoSite]
- Phosphorylation at Thr8 by IKBKB [SIGNOR; PMID 38197897]
- Phosphorylation at Thr25 by CSNK1A1 [PhosphoSite]
- Phosphorylation at Tyr43 by ABL1 [SIGNOR; PMID 36552734]
- Phosphorylation at Thr88 by CSNK1A1 [HPRD, PhosphoSite]
- Phosphorylation at Ser91 by CSNK1A1 [HPRD, PhosphoSite, phosphoELM]
- Phosphorylation at Ser92 by IKBKB [SIGNOR; PMID 38197897]; CSNK1D [PhosphoSite]; CSNK1A1 [HPRD, PhosphoSite, phosphoELM]
- Phosphorylation at Thr116 by CSNK1A1 [PhosphoSite]
- Phosphorylation at Thr153 by MAP2K1 [PhosphoSite]
- Phosphorylation at Tyr155 by MAP2K1 [PhosphoSite]
- Phosphorylation at Ser183 by CSNK1A1 [PhosphoSite]
- Phosphorylation at Ser242 by CSNK1A1 [PhosphoSite]
- Phosphorylation at Ser254 by CSNK1A1 [PhosphoSite]
- Phosphorylation at Ser273 by CSNK1A1 [PhosphoSite]
- Phosphorylation at Ser292 by CSNK1D [PhosphoSite]; CSNK1A1 [PhosphoSite]
- Phosphorylation at Ser305 by CSNK1D [PhosphoSite]; CSNK1A1 [PhosphoSite]
- Phosphorylation at Ser317 by CSNK1D [PhosphoSite]
- Phosphorylation at Ser333 by CSNK1D [PhosphoSite]
- Phosphorylation at Ser342 by CSNK1A1 [PhosphoSite]
- Phosphorylation at Ser347 by CSNK1A1 [PhosphoSite]
- Phosphorylation at Ser350 by CSNK1A1 [PhosphoSite]
- Phosphorylation at Ser369 by CSNK1A1 [PhosphoSite]
- Phosphorylation at Ser375 by CSNK1A1 [PhosphoSite]
- Phosphorylation at Ser377 by CSNK1A1 [PhosphoSite]
- Phosphorylation at Ser379 by CSNK2A1 [PhosphoSite]; CSNK1E [PhosphoSite]; CSNK1A1 [PhosphoSite]
- Phosphorylation at Ser387 by CSNK1A1 [PhosphoSite]
- Phosphorylation at Ser389 by CSNK1D [PhosphoSite]; CSNK1A1 [PhosphoSite]
- Phosphorylation at Ser393 by CSNK1D [PhosphoSite]; CSNK1A1 [PhosphoSite]
- Phosphorylation at Ser395 by CSNK1D [PhosphoSite]; CSNK1A1 [PhosphoSite]
- Phosphorylation at Ser403 by CSNK1E [PhosphoSite]; CSNK1D [PhosphoSite]; CSNK1A1 [PhosphoSite]
- Phosphorylation at Ser404 by CSNK1E [PhosphoSite]; CSNK1D [PhosphoSite]; CSNK1A1 [PhosphoSite]
- Phosphorylation at Ser407 by CSNK1A1 [PhosphoSite]
- Phosphorylation at Ser409 by CSNK2A1 [PhosphoSite]; CSNK1E [PhosphoSite]; CSNK1D [PhosphoSite]; CSNK1A1 [PhosphoSite]
- Phosphorylation at Ser410 by CSNK2A1 [PhosphoSite]; CSNK1E [PhosphoSite]; CSNK1D [PhosphoSite]; CSNK1A1 [PhosphoSite]
- Binding partners, no direction known: EXOSC10 [HPRD, SPIKE; PMID 15231747, 17145710]; FUS [BioGRID, HINT, IntAct; PMID 26334913, 20720006, 27615052, 35271311, 32814053]; HNRNPH1 [HINT, IntAct; PMID 29725819, 32814053]; NSFL1C [HPRD, IntAct, SPIKE; PMID 16169070, 32814053]; OTUB1 [HINT, IntAct; PMID 26752685, 32814053]; SETDB1 [HPRD, SPIKE; PMID 16169070]; TARDBP [BioGRID, DIP, HINT, IntAct, Lit-BM-17; PMID 23575225, 37101169, 19383787, 21666678, 26735904, 19465477, 22193716, 23384725, 26099433, 26883171, 28663553, 29438978, 29531287, 29786080, 31235914, 32480125, 33712624, 34880495, 37248338, 37532939, 38212334, 20020773]; XRN2 [HPRD, IntAct, Lit-BM-17, SPIKE; PMID 15231747, 32814053, 20020773, 16189514]; ZHX1 [HPRD, SPIKE; PMID 16169070, 16713569]

Intercellular roles and location: intracellular